GTPBP3: pathway-derived functional interactions
Reactome functional interaction network. Organism: Homo sapiens.

- GTPBP3 is functionally linked, without direction, to [same reaction] MTO1.